Automatic matches of the figure's words to Homo sapiens gene names (unchecked): PAEP

Caption: Summary pathway schematic of the enriched compounds detected in the host's free metabolite pools when associated with either homologous B. minutum or heterologous D. trenchii. Green or blue squares denote isotopic labelling detected in the homologous B. minutum-colonized or heterologous D. trenchii-colonized host tissues, respectively. FA, fatty acid; AA, amino acid. (Online version in colour.)
Paper: Partner switching and metabolic flux in a model cnidarian–dinoflagellate symbiosis. Jennifer L. Matthews, et al. Proc Biol Sci. 2018 Dec 5;285(1892):20182336. PMC6283946, Figure 2
Pathway figure: Summary pathway schematic of the enriched compounds detected in the host's free metabolite pools when associated with either homologous B
